iAM_Pc455: Arginine and proline metabolism
Organism: Plasmodium cynomolgi strain B
14 reactions and 7 genes.
The model file names no subsystems; reactions are grouped by the subsystem or pathway that their identifiers have in BiGG, VMH, KEGG or MetaCyc, so a group may be only a fragment of its pathway.

- 2 ATP + L-Glutamine + H2O + Bicarbonate => 2 ADP + Carbamoyl phosphate + L-Glutamate + 2 H+ + Phosphate in the cytosol. Carbamoyl-phosphate synthase (glutamine-hydrolysing) (EC 6.3.5.5), encoded by PCYB_141770.
- 2-keto-4-methylthiobutyrate + L-Glutamate => 2-Oxoglutarate + L-Methionine in the cytosol. 2-keto-4-methylthiobutyrate transamination (EC 2.6.1.57, 2.6.1.5), encoded by PCYB_042570.
- 2-Oxoglutarate + L erythro 4 Hydroxyglutamate => 4 Hydroxy 2 oxoglutarate + L-Glutamate in the cytosol. L erythro 4 Hydroxyglutamate2 oxoglutarate aminotransferase (EC 2.6.1.23), encoded by PCYB_042570.
- Acetyl-CoA + L-Glutamate => N-Acetyl-L-glutamate + CoA + H+ in the cytosol. N-acetylglutamate synthase (EC 2.3.1.1), encoded by PCYB_021480.
- 2-Oxoglutarate + Ornithine <=> L-Glutamate 5-semialdehyde + L-Glutamate in the cytosol. Ornithine transaminase (EC 2.6.1.13), encoded by PCYB_114770.
- L-Glutamate 5-semialdehyde <=> 1-Pyrroline-5-carboxylate + H2O + H+ in the cytosol. L-glutamate 5-semialdehyde dehydratase (spontaneous), no gene assigned.
- 1-Pyrroline-5-carboxylate + 2 H+ + NADH <=> NAD+ + L-Proline in the cytosol. Pyrroline-5-carboxylate reductase(nadh) (EC 1.5.1.2, 1.5.99.8), encoded by PCYB_112270.
- 1-Pyrroline-5-carboxylate + 2 H+ + NADPH <=> NADP+ + L-Proline in the cytosol. Pyrroline-5-carboxylate reductase (EC 1.5.1.2), encoded by PCYB_112270.
- 2-keto-4-methylthiobutyrate + L-Tyrosine => 3-(4-Hydroxyphenyl)pyruvate + L-Methionine in the cytosol. 2-keto-4-methylthiobutyrate transamination, encoded by PCYB_042570.
- S-Adenosyl-L-methionine + H+ => S-Adenosylmethioninamine + CO2 in the cytosol. Adenosylmethionine decarboxylase (EC 4.1.1.50), encoded by PCYB_062740.
- S-Adenosylmethioninamine + Putrescine => 5-Methylthioadenosine + H+ + Spermidine in the cytosol. Spermidine synthase (EC 2.5.1.16), encoded by PCYB_093520.
- H+ + Ornithine => CO2 + Putrescine in the cytosol. Ornithine Decarboxylase (EC 4.1.1.17), encoded by PCYB_062740.
- Trans 4 Hydroxy L proline + NAD+ <=> L 1 Pyrroline 3 hydroxy 5 carboxylate + 2 H+ + NADH in the cytosol. Trans-4-Hydroxy-L-proline:NAD+ 5-oxidoreductase Arginine and proline metabolism EC:1.5.1.2 (EC 1.5.1.12), encoded by PCYB_112270.
- L 1 Pyrroline 3 hydroxy 5 carboxylate + 2 H+ + NADPH <=> Trans 4 Hydroxy L proline + NADP+ in the cytosol. L hydroxyproline reductase  NADP (EC 1.5.1.2, 1.5.1.12), encoded by PCYB_112270.

Genes: PCYB_141770, PCYB_112270, PCYB_093520, PCYB_042570, PCYB_021480, PCYB_062740, PCYB_114770